Aliphatic oxo acid (cpd17454) in ModelSEED biochemistry

formula C3H2O3R, charge -1; SMILES *CC(=O)C(=O)[O-]

Synonyms: 2-Oxo acid with one additional methylene group

KEGG C17265

Formed in:
- 3-Alkylmalic acid <=> CO2 + H+ + Aliphatic oxo acid (rxn14088, EC 1.1.1.-)
Consumed in:
- Amino acid + Aliphatic oxo acid <=> 2-Oxo acid + Homoamino acid (rxn14037, EC 2.6.1.-)